Pathway figure: GLP-1RAs in protecting endothelial cell function
Paper: Glucagon-like peptide-1 receptor agonists: new strategies and therapeutic targets to treat atherosclerotic cardiovascular disease. Tianyu Wang, et al. Front Pharmacol. 2024;15(NA). PMC11076696, F2
Text mining of the figure suggests these Homo sapiens genes: TNF, ICAM1, VCAM1

Caption: Mechanism of GLP-1RAs in protecting endothelial cell function. High glucose leads to eNOS uncoupling, and high glucose stimulates the production of ROS from NOX expressed on endothelial cells through activation of PKC. ROS lead to mitochondrial dysfunction, increase the production of NF-κB, and mediate oxidative stress in endothelial cells. NF-κB increases the expression of inflammatory factors and adhesion molecules such as TNF-α, IL-6, ICAM-1, VCAM-1, E-selectin and P-selectin, and inhibits NO synthesis in endothelial cells, thereby inducing endothelial cell proliferation and migration. GLP-1RAs activate eNOS to inhibit the NF-κB signaling pathway and increase NO synthesis through the cAMP-dependent AMPK and PI3K/AKT signaling pathways. In addition, mitophagy plays a vital role in maintaining endothelial cell homeostasis, whereas excessive mitophagy after mitochondrial dysfunction increases ROS release instead. GLP-1RAs not only ameliorated mitochondrial dysfunction but also inhibited the recruitment of PINK1/Parkin, preventing excessive mitophagy. AKT, protein kinase B; AMPK, AMP-activated protein kinase; cAMP, cyclic adenosine monophosphate; ECs, endothelial cells; eNOS, endothelial-type nitric oxide synthase; GLP-1RAs, glucagon-like peptide-1 receptor agonists; ICAM-1, intercellular adhesion molecule-1; IL-6, interleukin-6; LC3, microtubule-associated protein 1A/1B-light chain 3; NF-κB, nuclear factor-κB; NO, nitric oxide; NOX, NAPDH oxidase; PI3K, phosphatidylinositol 3-kinase; PINK1, PTEN-induced putative kinase 1; PKA, protein kinase A; PKC, protein kinase C; ROS, reactive oxygen species; TNF-α, tumor necrosis factor-α; ub, ubiquitin; VCAM-1, vascular cell adhesion molecule-1
